Pathway figure: AHR Signaling
Paper: Reimagining AHR in Cancer: From Environmental Sensor to Novel Immunomodulatory Therapeutic Target. Yuanhao Peng, et al. Int J Biol Sci. 2026;22(11). PMC13282741, F1
Possible Homo sapiens genes, matched automatically to the figure's text: CUL4B, RBX1, AHR, ARNT, AHRR, IDO1, TIPARP

Caption: Mechanism of AHR Signaling. The inactive form of AHR resides in the cytosol as a complex with chaperone proteins (HSP90, XAP2, and p23). Upon binding to ligands derived from the gut microbiota, host metabolism, dietary components, or environmental sources, AHR undergoes conformational changes and initiates nuclear translocation. Within the nucleus, the AHR complex recruits ARNT, replacing HSP90 to form an AHR-ARNT heterodimer. This heterodimer binds to XRE sequences, directly activating downstream gene transcription. In addition to canonical transcriptional regulation, AHR exerts indirect genomic control through epigenetic modifications and interactions with other transcription factors. Nongenomic regulatory roles include the assembly of E3 ubiquitin ligase complexes and the activation of protein kinases. To ensure precise modulation of AHR signaling, a multilayered negative feedback system tightly regulates activation duration and intensity. The key mechanisms include the following: CYP family enzymes metabolize AHR ligands, competitive inhibition of ARNT by AHRR, nuclear export mediated by TiPARP, and degradation of AHR via the ubiquitin‒proteasome pathway. This dynamic regulation maintains the homeostasis of AHR-mediated biological responses. This image was created using BioRender.com
